Organism: Rickettsia akari (strain Hartford)

Sub-pathway: 7,8-dihydroneopterin triphosphate from GTP
Step 1 of 1: GTP cyclohydrolase 1, gene folE (A1C_02870), UniProt A8GN89, EC 3.5.4.16
  GTP + H2O = 7,8-dihydroneopterin 3'-triphosphate + formate + H(+) [RHEA:17473]
  Evidence for the pathway: by sequence model

Pathway: 7,8-dihydroneopterin triphosphate biosynthesis (cofactor biosynthesis) in Rickettsia akari (strain Hartford).
